EC 2.7.8.5: CDP-diacylglycerol-glycerol-3-phosphate 1-phosphatidyltransferase (BRENDA) (part 2 of 2)

Protein in Glycine max: studied in [Carman 1984]
Substrates and products in Glycine max: CDP-diacylglycerol + sn-glycero-3-phosphate -> CMP + phosphatidylglycerophosphate (product: phosphatidylglycerophosphate is the predominant product at pH 9.5, phosphatidylglycerol is the predominant product at pH 7.0) [Carman 1984]
Metals and ions in Glycine max: Co2+ (at pH 9.5 maximal activity depends on 0.5 mM Mn2+, 10 mM Mg2+ or 20 mM Co2+) [Carman 1984]; Mg2+ (at pH 9.5 maximal activity is dependent on 0.5 mM Mn2+, 10 mM Mg2+ or 20 mM Co2+) [Carman 1984]; Mn2+ (at pH 9.5 maximal activity depends on 0.5 mM Mn2+, 10 mM Mg2+ or 20 mM Co2+) [Carman 1984]
Activators (+) in Glycine max: Triton X-100 (maximal activity at pH 9.5 is dependent on Triton X-100, 0.5 mM) [Carman 1984]
Inhibitors (-) in Glycine max: Thioreactive agents (slight inhibition) [Carman 1984]
KM in Glycine max: 0.1 mM for CDP-diacylglycerol [Carman 1984]; 0.17 mM for glycerol 3-phosphate [Carman 1984]
Localisation in Glycine max: mitochondrion (crude mitochondrial fraction) [Carman 1984]
pH optimum in Glycine max: 7 (2 optima: pH 7.0 and 9.5) [Carman 1984]; 9.5 (2 optima: pH 7.0 and 9.5) [Carman 1984]

Protein in Clostridium perfringens: studied in [Carman 1980]
Substrates and products in Clostridium perfringens: CDP-diacylglycerol + sn-glycero-3-phosphate -> CMP + phosphatidylglycerophosphate [Carman 1980]
Metals and ions in Clostridium perfringens: Mg2+ (activity depends on Mg2+, 100 mM) [Carman 1980]
Activators (+) in Clostridium perfringens: Triton X-100 (maximal activity is dependent on Triton X-100) [Carman 1980]; Triton X-100 (maximal activity at a molar ratio of Triton X-100 to CDP-diacylglycerol of 50:1) [Carman 1980]
KM in Clostridium perfringens: 0.1 mM for sn-glycerol 3-phosphate (30°C, pH 8.0) [Carman 1980]
Specific activity in Clostridium perfringens: 0.03 µmol/min/mg (30°C, pH 8.0) [Carman 1980]
Localisation in Clostridium perfringens: cell envelope [Carman 1980]
pH optimum in Clostridium perfringens: 8 [Carman 1980]
Temperature range in Clostridium perfringens: 30 °C (assay at) [Carman 1980]
Thermal stability in Clostridium perfringens: 60 °C (100% stable for at least 20 min) [Carman 1980]

Protein in Chlamydomonas reinhardtii: CHLRE_02g095106v5 (A8JEJ8) [Hung 2016]
Function in Chlamydomonas reinhardtii: malfunction (the Synechocystis sp.PCC 6803 pgsA mutant isdefective in PGPS activity) [Hung 2016]; metabolism (phosphatidylglycerophosphate synthase, PGPS, is the rate-limiting enzyme in phosphatidylglycerophosphate biosynthesis in Chlamydomonas reinhardtii) [Hung 2016]; physiological function (distinct and overlapping function of PGPS in cyanobacteria and eukaryotic algae. Heterologous complementation of Synechocystis sp. PCC6803 gene pgsA mutant individually by CrPGP1 and CrPGP2 rescues the phosphatidylglycerophosphate-dependent growth phenotype, but the phosphatidylglycerophosphate level and its fatty acid composition are not fully rescued in the complemented strains. As well, oxygen evolution activity is not fully recovered, although electron transport activity of photosystem II is restored to the wild-type level, differential response of CrPGP1 and CrPGP2 expression to phosphorus and nitrogen deficiency. LipidCompositionof pgsA/CrPGP1 and pgsA/CrPGP2, the rescued mutant content is reduced compared to the wild-type, overview) [Hung 2016]
Expression in Chlamydomonas reinhardtii: partial functional complementation of Synechocystis sp. PCC6803 gene pgsA mutant individually by CrPGP1 and CrPGP2 (pgsA/CrPGP1 and pgsA/CrPGP2) rescueing the phosphatidylglycerophosphate-dependent growth phenotype, but the phosphatidylglycerophosphate level and its fatty acid composition are not fully rescued in the complemented strains. As well, oxygen evolution activity is not fully recovered, although electron transport activity of photosystem II is restored to the wild-type level, differential response of CrPGP1 and CrPGP2 expression to phosphorus and nitrogen deficiency, overview. Cloning in vector which is designed to incorporate a gene of interest at a neutral site (slr2031) with the psbA2 (slr1311) promoter and a chloramphenicol-resistance cassette [Hung 2016]
Cloning in Chlamydomonas reinhardtii: gene pgsA and pgsA2, amino acid sequence comparisons, quantitative RT-PCR expression analysis [Hung 2016]
Names used in Chlamydomonas reinhardtii: PGPS [Hung 2016]; pgsA [Hung 2016]; phosphatidylglycerophosphate synthase [Hung 2016]

Protein in Bacillus subtilis: studied in [Nishibori 2005, Hashimoto 2009]; pgsA (P46322) [BRENDA reference 761152]
Function in Bacillus subtilis: physiological function (phosphatidylglycerophosphate synthase catalyzes the commited step for the synthesis of phosphatidylglycerol) [Hashimoto 2009]; physiological function (the genes encoding cell shape determination protein Rodz and PgsA are co-transcribed and both a RodZ mutant and a conditional PgsA mutant, under conditions of minimal PgsA expression, are sensitive to sorbic and acetic acid. Both strains display a severely altered membrane composition. Compared to the wild-type strain, phosphatidylglycerol and cardiolipin levels are lowered and the average acyl chain length is elongated. Induction of RodZ expression from a plasmid in the mutant leads to no recovery of weak acid susceptibility comparable to wild-type levels. PgsA overexpression in the same mutant partly restores sorbic acid susceptibility and fully restores acetic acid sensitivity. A construct containing both RodZ and PgsA as on the genome leads to some restored growth as well) [BRENDA reference 761152]
Localisation in Bacillus subtilis: membrane (exclusively in septal membranes) [Nishibori 2005]
Cloning in Bacillus subtilis: the integration plasmid pHT01 is constructed by insertion of the PCR amplified fragment of pgsA, encoding phosphatidylglycerophosphate synthase, into pMUTINCC [Hashimoto 2009]
Names used in Bacillus subtilis: phosphatidylglycerophosphate synthase [Nishibori 2005, Hashimoto 2009]; pgsA [BRENDA reference 761152]

Protein in [Candida] glabrata: studied in [Batova 2009]
Natural substrates and products in [Candida] glabrata: CDP-diacylglycerol + sn-glycerol 3-phosphate -> CMP + 3(3-sn-phosphatidyl)-sn-glycerol 1-phosphate [Batova 2009]
Function in [Candida] glabrata: physiological function (mitochondrial PGPS catalyzes the first step of cardiolipin synthesis) [Batova 2009]
Localisation in [Candida] glabrata: mitochondrion [Batova 2009]
Cloning in [Candida] glabrata: the CgPGS1 gene is cloned into a centromeric pFL38 vector [Batova 2009]
Names used in [Candida] glabrata: CgPGS1 [Batova 2009]; PGPS [Batova 2009]; phosphatidylglycerolphosphate synthase [Batova 2009]

Protein in Trypanosoma brucei: studied in [Serricchio 2013]
Substrates and products in Trypanosoma brucei: CDP-diacylglycerol + sn-glycerol 3-phosphate -> CMP + 3(3-sn-phosphatidyl)-sn-glycerol 1-phosphate [Serricchio 2013]
Function in Trypanosoma brucei: malfunction (gene knockdown results in loss of phosphatidylglycerol and a reduction of another mitochondria-specific phospholipid, cardiolipin. Reduced enzyme expression in Trypanosoma brucei procyclic forms leads to alterations in mitochondrial morphology, reduction in the amounts of respiratory complexes III and IV and, ultimately, parasite death) [Serricchio 2013]; physiological function (the enzyme is essential for growth of Trypanosoma brucei. The enzyme is a component of a 720 kDa protein complex, co-migrating with Trypanosoma brucei cardiolipin synthase and cytochrome c1, a protein of respiratory complex III) [Serricchio 2013]
Localisation in Trypanosoma brucei: mitochondrion (mitochondrial inner membrane) [Serricchio 2013]
Names used in Trypanosoma brucei: PGPS [Serricchio 2013]; phosphatidylglycerophosphate synthase [Serricchio 2013]

Protein in Borreliella burgdorferi: studied in [Wang 2004]
Natural substrates and products in Borreliella burgdorferi: enzyme of synthetic pathway of phosphatidylglycerol [Wang 2004]
Cloning in Borreliella burgdorferi: BB0721 gene is transformed into Pgs- mutant of Escherichia coli containing a copy of the native gene on a temperature-regulated plasmid [Wang 2004]
Names used in Borreliella burgdorferi: phosphatidylglycerolphosphate synthase [Wang 2004]

Protein in Giardia intestinalis: A8BGX2 [Yichoy 2009]
Source tissue in Giardia intestinalis: trophozoite [Yichoy 2009]
Names used in Giardia intestinalis: phosphatidylglycerolphosphate synthase [Yichoy 2009]

Protein in Trypanosoma brucei 29-13: studied in [Serricchio 2013]
Substrates and products in Trypanosoma brucei 29-13: CDP-diacylglycerol + sn-glycerol 3-phosphate -> CMP + 3(3-sn-phosphatidyl)-sn-glycerol 1-phosphate [Serricchio 2013]

Protein in Giardia intestinalis WB / CC 30957: A8BGX2 [Yichoy 2009]

Protein in Chlamydomonas reinhardtii CC-503: CHLRE_02g095106v5 (A8JEJ8) [Hung 2016]

Protein in Bacillus subtilis 168: pgsA (P46322) [BRENDA reference 761152]

References:
[Carman 1980] Carman, G.M.; Wieczorek, D.S. Phosphatidylglycerophosphate synthase and phosphatidylserine synthase activites in Clostridium perfringens (1980), J. Bacteriol., 142, 262-267.
[Carman 1984] Carman, G.M.; Greenberg, A.S. Phosphatidylglycerophosphate synthase from germinating soybeans (1984), J. Food Biochem., 8, 321-333.
[Nishibori 2005] Nishibori, A.; Kusaka, J.; Hara, H.; Umeda, M.; Matsumoto, K. Phosphatidylethanolamine domains and localization of phospholipid synthases in Bacillus subtilis membranes (2005), J. Bacteriol., 187, 2163-2174.
[Wang 2004] Wang, X.G.; Scagliotti, J.P.; Hu, L.T. Phospholipid synthesis in Borrelia burgdorferi: BB0249 and BB0721 encode functional phosphatidylcholine synthase and phosphatidylglycerolphosphate synthase proteins (2004), Microbiology, 150, 391-397.
[Batova 2009] Batova, M.; Dzugasova, V.; Borecka, S.; Goffa, E.; Oblasova, Z.; Subik, J. Molecular and phenotypic analysis of mutations causing anionic phospholipid deficiency in closely related yeast species (2009), Folia Microbiol. (Praha), 54, 30-36.
[Hashimoto 2009] Hashimoto, M.; Takahashi, H.; Hara, Y.; Hara, H.; Asai, K.; Sadaie, Y.; Matsumoto, K. Induction of extracytoplasmic function sigma factors in Bacillus subtilis cells with membranes of reduced phosphatidylglycerol content (2009), Genes Genet. Syst., 84, 191-198.
[Yichoy 2009] Yichoy, M.; Nakayasu, E.S.; Shpak, M.; Aguilar, C.; Aley, S.B.; Almeida, I.C.; Das, S. Lipidomic analysis reveals that phosphatidylglycerol and phosphatidylethanolamine are newly generated phospholipids in an early-divergent protozoan, Giardia lamblia (2009), Mol. Biochem. Parasitol., 165, 67-78.
[Serricchio 2013] Serricchio, M.; Buetikofer, P. Phosphatidylglycerophosphate synthase associates with a mitochondrial inner membrane complex and is essential for growth of Trypanosoma brucei (2013), Mol. Microbiol., 87, 569-579.
[Hung 2016] Hung, C.; Endo, K.; Kobayashi, K.; Nakamura, Y.; Wada, H. Characterization of Chlamydomonas reinhardtii phosphatidylglycerophosphate synthase in Synechocystis sp. PCC6803 (2016), Front. Microbiol., 6, 842.
[BRENDA reference 761152] BRENDA reference 761152